Pathway figure: Involvement of LRP6 in the PTH-stimulated anabolic bone effect
Paper: Lipoprotein receptor–related protein 6 is required for parathyroid hormone–induced Sost suppression. Changjun Li, et al. Ann N Y Acad Sci. ;1364(1):62-73. PMC4592361, Figure 7
Candidate Homo sapiens genes, from OCR of the figure and alias matching: LRP6, PTH, CTNNB1, SOST

Caption: Schematic model of the involvement of LRP6 in the PTH-stimulated anabolic bone effect. PTH-stimulated complex formation of PTH–PTH1R–LRP6 results in the activation of cAMP-PKA and β-catenin-Tcf/Lef signaling pathways in osteoblastic lineage cells. In earlier stages of osteoblastic lineage cells, LRP6-mediated activation of both pathways by PTH promotes the survival and differentiation of osteoblasts, leading to increased osteoblastic bone formation (A). In osteocytes, LRP6-mediated activation of cAMP signaling pathway by PTH inhibits MEF2 transcription factor–stimulated activity of Sost transcription and reduces sclerostin production, leading to increased osteoblastic bone formation (B).
